Pyridoxine 5'-phosphate biosynthesis in Photobacterium profundum (strain SS9)

Class: Cofactor biosynthesis

Sub-pathway: pyridoxine 5'-phosphate from D-erythrose 4-phosphate
Step 1 of 5: D-erythrose-4-phosphate dehydrogenase, gene epd (PBPRA3132), UniProt Q6LMN0, EC 1.2.1.72
  D-erythrose 4-phosphate + NAD(+) + H2O = 4-phospho-D-erythronate + NADH + 2 H(+) [RHEA:12056]
  Location: Cytoplasm
  Function: Catalyzes the NAD-dependent conversion of D-erythrose 4-phosphate to 4-phosphoerythronate.
  Evidence for the pathway: by sequence model
Step 2 of 5: Erythronate-4-phosphate dehydrogenase, gene pdxB (PBPRA2656), UniProt Q6LNU2, EC 1.1.1.290
  4-phospho-D-erythronate + NAD(+) = (R)-3-hydroxy-2-oxo-4-phosphooxybutanoate + NADH + H(+) [RHEA:18829]
  Location: Cytoplasm
  Evidence for the pathway: by sequence model
Step 3 of 5: Phosphoserine aminotransferase, gene serC (PBPRA2455), UniProt Q6LPD9, EC 2.6.1.52
  O-phospho-L-serine + 2-oxoglutarate = 3-phosphooxypyruvate + L-glutamate [RHEA:14329]
  4-(phosphooxy)-L-threonine + 2-oxoglutarate = (R)-3-hydroxy-2-oxo-4-phosphooxybutanoate + L-glutamate [RHEA:16573]
  Cofactors: pyridoxal 5'-phosphate
  Location: Cytoplasm
  Function: Catalyzes the reversible conversion of 3-phosphohydroxypyruvate to phosphoserine and of 3-hydroxy-2-oxo-4-phosphonooxybutanoate to phosphohydroxythreonine.
  Evidence for the pathway: by sequence model
Step 5 of 5: Pyridoxine 5'-phosphate synthase, gene pdxJ (PBPRA3086), UniProt Q3V7I6, EC 2.6.99.2
  3-amino-2-oxopropyl phosphate + 1-deoxy-D-xylulose 5-phosphate = pyridoxine 5'-phosphate + phosphate + 2 H2O + H(+) [RHEA:15265]
  Location: Cytoplasm
  Evidence for the pathway: by sequence model
